Pathway: L-arginine degradation via AST pathway
Organism: Burkholderia thailandensis (strain ATCC 700388 / DSM 13276 / CCUG 48851 / CIP 106301 / E264)

Class: Amino-acid degradation

Sub-pathway: L-glutamate and succinate from L-arginine
Step 2 of 5: N-succinylarginine dihydrolase, gene astB (BTH_I1779), UniProt Q2SXN8, EC 3.5.3.23
  N(2)-succinyl-L-arginine + 2 H2O + 2 H(+) = N(2)-succinyl-L-ornithine + 2 NH4(+) + CO2 [RHEA:19533]
  Evidence for the pathway: by sequence model
Step 4 of 5: N-succinylglutamate 5-semialdehyde dehydrogenase, gene astD (BTH_I1778), UniProt Q2SXN9, EC 1.2.1.71
  N-succinyl-L-glutamate 5-semialdehyde + NAD(+) + H2O = N-succinyl-L-glutamate + NADH + 2 H(+) [RHEA:10812]
  Evidence for the pathway: by sequence model
Step 5 of 5: Succinylglutamate desuccinylase, gene astE (BTH_I1780), UniProt Q2SXN7, EC 3.5.1.96
  N-succinyl-L-glutamate + H2O = L-glutamate + succinate [RHEA:15169]
  Cofactors: Zn(2+)
  Evidence for the pathway: by sequence model
